Organism: Homo sapiens
Category: Drug Action

## Compounds and other labels in the diagram
Rimexolone

Pathway: Rimexolone Drug Metabolism Action Pathway (PW144998)